SynGO synapse annotation of Atg16l1
Organism: Mus musculus
Type: Gene Ontology causal activity model
Rationale: ATG16L1 and ATG5 are well known to be involved in LC3 lipid conjugation which is essential for autophagosome formation. Here authors show that ATG16L1 (and also ATG5) are involved in the regulation of axonal microtubuli and transport of axonal cargo. In accordance with this, ATG16L1 KO cells and ATG5 KO cells show axonal dwellings in cortical axons that are mostly located at presynaptic sites (Fig. 2, 3) and a reduction of microtubuli dynamics (Fig. 4).. Experimental description: Experiments were performed in tissue or neurons from Atg16L1flox/flox mice that were crossed with a CamKIIa-Cre line or with CAG-cre/Esr1 line for tamoxifen-inducible KOs.

Annotated activities:
1. activity of Atg16l1 [cell fractionation, cell-based assay, confocal microscopy, knockout, qualitative western immunoblotting: PMID 32210230]
   part of: axonal transport (occurs in glutamatergic synapse) [PMID 32210230]

Gene products: Atg16l1